Schematic diagram showing that the LXRs-SREBF1-PNKP axis is essential for DNA repair in cancer cells and is a vulnerable point of pancreatic cancer for effective cancer therapy
The lipogenic LXR-SREBF1 signaling pathway controls cancer cell DNA repair and apoptosis and is a vulnerable point of malignant tumors for cancer therapy. Bo Yang, et al. Cell Death Differ. 2020 Aug;27(8):2433-2450. PMC7370224, F8

Hydrophobic triptonide (TN) passes through the cell membrane and directly binds to its receptor liver X receptors (LXRα and/or LXRβ), inhibits the transcriptional activity of LXRs and reduces the expression of LXR downstream transcription factor SREBF1 gene, in turn diminishing SREBF1-downstream PNKP gene expression. The LXRs-SREBF1-PNKP signaling axis controls the levels of intracellular DNA single- and double-strand breaks (DSBs) and DNA repair in pancreatic cancer (PC) cells. Reduction of the LXRs-SREBF1-PNKP axis by triptonide causes a severe defect in DNA repair, marked elevation of intracellular DSBs, activation of p53, and induction of PC cell mitotic catastrophe and apoptosis, resulting in marked reduction of PC cell tumorigenicity and potent anti-PC effects without obvious complications in murine studies.
